Ligand: RS-25344
Type: synthetic organic

Targets:
phosphodiesterase 4A [PDE4A] (inhibitor, inhibition; pIC50 7.2; human; PMID 9720765)
phosphodiesterase 4B [PDE4B] (inhibitor, inhibition; pIC50 6.5; human; PMID 9720765)
phosphodiesterase 4C [PDE4C] (inhibitor, inhibition; pIC50 8.1; human; PMID 9720765)
phosphodiesterase 4D [PDE4D] (inhibitor, inhibition; pIC50 8.4; human; PMID 9720765)